Connections between metabolism and epigenetics: mechanisms and novel anti-cancer strategy
Connections between metabolism and epigenetics: mechanisms and novel anti-cancer strategy. Chen Chen, et al. Front Pharmacol. 2022;13:935536. PMC9354823, F1

Metabolism reprogramming in cancer cells. Metabolism reprogramming is characterized by a class of altered pathway, including enhanced glycolysis with increased lactate production, and enhanced pentose phosphate pathway, fatty acid synthesis, and glutamine metabolism. These metabolic pathways support energy supply and macromolecule biosynthesis, such as nucleotides, amino acids, and lipids. Metabolites that are produced by altered metabolism have the potential to control signaling or epigenetic pathways by regulating reactive oxygen species, acetylation, and methylation. Upregulated genes or proteins are labels red, whereas downregulated genes or proteins are labeled blue. GLUT, glucose transporter; MCT, monocarboxylate transporter; SLC1A5, solute carrier family 1 member 5; TCA, Tricarboxylic acid cycle; G6PD, glucose-6-phosphate dehydrogenase; HK, hexokinase; GAPDH, glyceraldehyde-3-phosphate dehydrogenase; PKM, pyruvate kinase M 2; LDH, lactate dehydrogenase; ACSS2, Acyl-CoA short-chain synthetase-2; ACSS1: Acyl-CoA short-chain synthetase-1; ACLY: ATP citrate lyase; GLS, glutaminase; GDH, glutamate dehydrogenase; PDC: pyruvate dehydrogenase complex; FH, fumarate hydratase; SDH, succinate dehydrogenase; IDH1/2, isocitrate dehydrogenase 1/2; HCY, homocysteine; PPP, pentose phosphate pathway; ATP, adenosine triphosphate; ADP, adenosine diphosphate; AMP, adenosine monophosphate; AMPK, AMP-activated protein kinase; OGT, O-GlcNAc transferase; OGA, O-GlcNAcase.

Possible Homo sapiens genes, matched automatically to the figure's text: OGT, OGA, G6PD, GAPDH, PDC, ACSS1, ACSS2, FH, ACLY, GLS
